Reaction: H(+) (MNXM1) [side 1] + ADP (MNXM40333) [side 1] + Aliphatic-Sulfonates (MNXM729202) [side 1] + phosphate (MNXM9) [side 1] = ATP (MNXM3) [side 1] + Aliphatic-Sulfonates (MNXM729202) [side 2] + H2O (WATER) [side 1]
Mass and charge balanced. Transport between compartments.

The same reaction in each source database:
- ModelSEED: H2O [inside] + ATP [inside] + Aliphatic-Sulfonates [outside] = ADP [inside] + Phosphate [inside] + H+ [inside] + Aliphatic-Sulfonates [inside]

Names: ABC-56-RXN.cp

Source identifiers: ModelSEED rxn27637
MetaNetX MNXR178097
